Organism: Pseudomonas fluorescens (strain Pf0-1)

Sub-pathway: glycine from L-serine
Step 1 of 1: Serine hydroxymethyltransferase 1, gene glyA1 (Pfl01_2312), UniProt Q3KDV1, EC 2.1.2.1
  (6R)-5,10-methylene-5,6,7,8-tetrahydrofolate + glycine + H2O = (6S)-5,6,7,8-tetrahydrofolate + L-serine [RHEA:15481]
  Cofactors: pyridoxal 5'-phosphate
  Location: Cytoplasm
  Function: Catalyzes the reversible interconversion of serine and glycine with tetrahydrofolate (THF) serving as the one-carbon carrier. This reaction serves as the major source of one-carbon groups required for the biosynthesis of purines, thymidylate, methionine, and other important biomolecules. Also exhibits THF-independent aldolase activity toward beta-hydroxyamino acids, producing glycine and aldehydes, via a retro-aldol mechanism.
  Evidence for the pathway: by sequence model
Step 1 of 1: Serine hydroxymethyltransferase 2, gene glyA2 (Pfl01_4877), UniProt Q3K6J0, EC 2.1.2.1
  (6R)-5,10-methylene-5,6,7,8-tetrahydrofolate + glycine + H2O = (6S)-5,6,7,8-tetrahydrofolate + L-serine [RHEA:15481]
  Cofactors: pyridoxal 5'-phosphate
  Location: Cytoplasm
  Evidence for the pathway: by sequence model
Step 1 of 1: Serine hydroxymethyltransferase 3, gene glyA3 (Pfl01_5208), UniProt Q3K5K9, EC 2.1.2.1
  (6R)-5,10-methylene-5,6,7,8-tetrahydrofolate + glycine + H2O = (6S)-5,6,7,8-tetrahydrofolate + L-serine [RHEA:15481]
  Cofactors: pyridoxal 5'-phosphate
  Location: Cytoplasm
  Function: Catalyzes the reversible interconversion of serine and glycine with tetrahydrofolate (THF) serving as the one-carbon carrier. This reaction serves as the major source of one-carbon groups required for the biosynthesis of purines, thymidylate, methionine, and other important biomolecules. Also exhibits THF-independent aldolase activity toward beta-hydroxyamino acids, producing glycine and aldehydes, via a retro-aldol mechanism.
  Evidence for the pathway: by sequence model

Pathway: glycine biosynthesis (amino-acid biosynthesis) in Pseudomonas fluorescens (strain Pf0-1).
